WDR75
Organism: Homo sapiens
Identifier: Q8IWA0
Protein name: WD repeat-containing protein 75

Regulation collected from pathway and interaction resources:
MYC (Myc proto-oncogene protein) activates WDR75 [SPIKE; PMID 17093053]
AR (Androgen receptor) regulates transcription of WDR75 [HTRIdb; PMID 20610535]

Intercellular roles and location: intracellular, transmembrane